Data on one enzyme class from the literature (BRENDA)
Reaction: [protein]-Npi-phospho-L-histidine + lactose[side 1] = [protein]-L-histidine + lactose 6'-phosphate[side 2]
Natural substrates and products in Staphylococcus aureus: [protein]-Npi-phospho-L-histidine + lactose[side 1] -> [protein]-L-histidine + lactose 6'-phosphate[side 2] [Hays 1976, Kowolik 1998, Hengstenberg 1970, Breidt Jr. 1987, Sossna-Wunder 2018]
Substrates and products in Staphylococcus aureus: 4-nitrophenyl-alpha-D-galactopyranoside is a poor substrate for the enzyme [Sossna-Wunder 2018]; [protein]-Npi-phospho-L-histidine + 4-nitrophenyl beta-D-galactoside[side 1] -> [protein]-L-histidine + 4-nitrophenyl beta-D-galactoside 6'-phosphate[side 2] [Sossna-Wunder 2018]
Inhibitors (-) in Staphylococcus aureus: 6-O-(4-toluenesulfonyl)galactose [Hays 1976]; methyl 6-O-(4-toluenesulfonyl) beta-D-galactoside [Hays 1976]; 2-(N-dansyl)aminoethyl alpha-D-thiogalactoside [Kowolik 1998]; isopropyl thio-beta-D-galactoside [Kowolik 1998]; 4-azidophenyl-beta-D-galactoside (irradiation of a reaction mixture containing 0.25 mM of photoactivatable 4-azidophenyl-beta-D-galactopyranoside and enzyme with UV light at 254 nm for 3 min causes approximately 90% loss of enzyme activity. When the photoinactivation experiments are carried out in the presence of 1 mM lactose, the loss of enzyme activity is significantly slowed) [Sossna-Wunder 2018]
Specific activity in Staphylococcus aureus: 0.0008 µmol/min/mg (unpurified His-tagged recombinant domain IIClac, at pH 7.6 and 37°C) [Kowolik 1998]; 0.0433 µmol/min/mg (54.1fold purified His-tagged recombinant domain IIClac, at pH 7.6 and 37°C) [Kowolik 1998]
Localisation in Staphylococcus aureus: membrane [Hays 1976, Kowolik 1998, Hengstenberg 1970, Breidt Jr. 1987, Sossna-Wunder 2018]
Post-translational modification in Staphylococcus aureus: phosphoprotein [Hays 1976, Breidt Jr. 1987]; phosphoprotein (the enzyme's EIIB domain is phosphorylated at Cys476) [Sossna-Wunder 2018]
Variants in Staphylococcus aureus: C476S (inactive IICBlac mutant) [Kowolik 1998]
Subunits in Staphylococcus aureus: x * 48000, SDS-PAGE [Breidt Jr. 1987]; x * 62688, calculated from amino acid sequence [Breidt Jr. 1987]; x * 45000, SDS-PAGE [Sossna-Wunder 2018]; x * 62700, calculated from amino acid sequence [Sossna-Wunder 2018]
Molecular weight in Staphylococcus aureus: 48000 Da (x * 48000, SDS-PAGE) [Breidt Jr. 1987]; 62688 Da (x * 62688, calculated from amino acid sequence) [Breidt Jr. 1987]
Storage in Staphylococcus aureus: -80°C, purified enzyme, several months, no significant loss of activity [Sossna-Wunder 2018]
Cloning in Staphylococcus aureus: domain IIC fused with a C-terminal affinity tag of six histidine residues and domain IIB fused with a N-terminal histidine tag are expressed in Escherichia coli BL21(DE3) cells [Kowolik 1998]
Purification in Staphylococcus aureus: Ni21 chelate affinity column chromatography [Kowolik 1998]; gel filtration [Breidt Jr. 1987]
Natural substrates and products in Escherichia coli: [protein]-Npi-phospho-L-histidine + lactose[side 1] -> [protein]-L-histidine + lactose 6'-phosphate[side 2] [Mitchell 1987, Dills 1982, Hogema 1999, Jeckelmann 2020]; [protein]-Npi-phospho-L-histidine + isopropyl beta-D-1-thiogalactopyranoside[side 1] -> [protein]-L-histidine + isopropyl beta-D-1-thiogalactopyranose 6'-phosphate[side 2] [Fernandez-Castane 2012]
Activators (+) in Escherichia coli: D-lactate [Dills 1982]
Inhibitors (-) in Escherichia coli: methyl alpha-glucoside [Dills 1982]; substrates of the phosphotransferase system inhibit uptake of lactose. This inhibition is reversed by intravesicular (but not extravesicular) phosphoenolpyruvate. lactose uptake is also inhibited by enzyme IIIGlc preparations that are shocked into the vesicles, and this inhibition is reversed by phosphoenolpyruvate. Enzyme I and HPr neither inhibit nor stimulate lactose uptake [Dills 1982]; phosphotransferase protein IIAGlc (protein IIAGlc binding inhibits conformational dynamics of the enzyme and decreases binding affinity for sugar) [Hariharan 2015]; dephospho-IIAGlc inhibits the enzyme in the presence of glucose [Jeckelmann 2020]
Function in Escherichia coli: metabolism (the enzyme has a crucial role in isopropyl beta-D-1-thiogalactoryranoside transport into the cell) [Fernandez-Castane 2012]
Expression in Escherichia coli: down-regulated (lactose permease activity in the overproducer strain of phosphocarrier protein of the phosphotransferase system, specific for glucose is reduced to an extremely low level in the presence of methyl alpha-glucoside) [Mitchell 1987]; down-regulated (enzyme IIAGlc mediates inhibition of lactose uptake and downregulation of the lac expression level) [Hogema 1999]
Localisation in Escherichia coli: membrane [Mitchell 1987, Fernandez-Castane 2012, Dills 1982, Hogema 1999, Hariharan 2015]
Variants in Escherichia coli: C154G (inactive) [Hariharan 2015]; G46W/G262W (inactive) [Hariharan 2015]
Natural substrates and products in Streptococcus thermophilus: [protein]-Npi-phospho-L-histidine + lactose[side 1] -> [protein]-L-histidine + lactose 6'-phosphate[side 2] [Gunnewijk 1999]
Post-translational modification in Streptococcus thermophilus: phosphoprotein (domain IIALacS is phosphorylated, most likely at His-552) [Gunnewijk 1999]
Variants in Streptococcus thermophilus: I548E/G556D (the mutant of domain IIA has increased phosphoryl transfer activity) [Gunnewijk 1999]
Subunits in Streptococcus thermophilus: x * 20000, His-tagged domain IIALacS, SDS-PAGE [Gunnewijk 1999]
Molecular weight in Streptococcus thermophilus: 20000 Da (x * 20000, His-tagged domain IIALacS, SDS-PAGE) [Gunnewijk 1999]
Cloning in Streptococcus thermophilus: expressed in Escherichia coli DH5alpha cells [Gunnewijk 1999]
Purification in Streptococcus thermophilus: S-Sepharose column chromatography and DEAE-Sepharose column chromatography [Gunnewijk 1999]
Natural substrates and products in Streptococcus salivarius: [protein]-Npi-phospho-L-histidine + lactose[side 1] -> [protein]-L-histidine + lactose 6'-phosphate[side 2] [Lessard 2003]
Localisation in Streptococcus salivarius: membrane [Lessard 2003]
Post-translational modification in Streptococcus salivarius: phosphoprotein (domain IIALacS is reversibly phosphorylated on a histidine residue at position 552) [Lessard 2003]
Cloning in Streptococcus salivarius: expressed in Escherichia coli BL21(DE3) cells [Lessard 2003]
Purification in Streptococcus salivarius: Ni-NTA column chromatography and MonoQ HR column chromatography [Lessard 2003]
Natural substrates and products in Lactococcus lactis: [protein]-Npi-phospho-L-histidine + lactose[side 1] -> [protein]-L-histidine + lactose 6'-phosphate[side 2] [De Vos 1990]
Localisation in Lactococcus lactis: membrane [De Vos 1990]
Subunits in Lactococcus lactis: x * 61562, calculated from amino acid sequence [De Vos 1990]
Molecular weight in Lactococcus lactis: 61562 Da (x * 61562, calculated from amino acid sequence) [De Vos 1990]
Cloning in Lactococcus lactis: expressed in Escherichia coli [De Vos 1990]
Natural substrates and products in Lactobacillus gasseri: [protein]-Npi-phospho-L-histidine + lactose[side 1] -> [protein]-L-histidine + lactose 6'-phosphate[side 2] [Francl 2012]
Expression in Lactobacillus gasseri: up-regulated (isoforms PTS 6CB and PTS 8Care induced in the presence of lactose 107and 53fold, respectively) [Francl 2012]
Localisation in Lactobacillus gasseri: membrane [Francl 2012]
Natural substrates and products in Staphylococcus aureus S305A: [protein]-Npi-phospho-L-histidine + lactose[side 1] -> [protein]-L-histidine + lactose 6'-phosphate[side 2] [Sossna-Wunder 2018]
Substrates and products in Staphylococcus aureus S305A: 4-nitrophenyl-alpha-D-galactopyranoside is a poor substrate for the enzyme [Sossna-Wunder 2018]; [protein]-Npi-phospho-L-histidine + 4-nitrophenyl beta-D-galactoside[side 1] -> [protein]-L-histidine + 4-nitrophenyl beta-D-galactoside 6'-phosphate[side 2] [Sossna-Wunder 2018]
Natural substrates and products in Staphylococcus aureus 825A: [protein]-Npi-phospho-L-histidine + lactose[side 1] -> [protein]-L-histidine + lactose 6'-phosphate[side 2] [Kowolik 1998]
Natural substrates and products in Streptococcus thermophilus ST11: [protein]-Npi-phospho-L-histidine + lactose[side 1] -> [protein]-L-histidine + lactose 6'-phosphate[side 2] [Gunnewijk 1999]
Natural substrates and products in Streptococcus salivarius ATCC 25975: [protein]-Npi-phospho-L-histidine + lactose[side 1] -> [protein]-L-histidine + lactose 6'-phosphate[side 2] [Lessard 2003]
Natural substrates and products in Staphylococcus aureus S5601: [protein]-Npi-phospho-L-histidine + lactose[side 1] -> [protein]-L-histidine + lactose 6'-phosphate[side 2] [Breidt Jr. 1987]
Natural substrates and products in Escherichia coli ML308-225: [protein]-Npi-phospho-L-histidine + lactose[side 1] -> [protein]-L-histidine + lactose 6'-phosphate[side 2] [Dills 1982]
Natural substrates and products in Lactobacillus gasseri ATCC 33323: [protein]-Npi-phospho-L-histidine + lactose[side 1] -> [protein]-L-histidine + lactose 6'-phosphate[side 2] [Francl 2012]

Enzyme: EC 2.7.1.207: protein-Npi-phosphohistidine-lactose phosphotransferase.
Class: Transferases > Transferring phosphorus-containing groups > Phosphotransferases with an alcohol group as acceptor
Synonyms: EIILac, enzyme II specific for lactose, Enzyme IIlac, IIALacS, IICBlac, lac-permease, lacE, lacEF, LACS, lactose permease, lactose PTS permease, lactose specific component of the PEP dependant phosphotransferase system, lactose transport protein, lactose transporter, lactose-specific Enzyme I1, lactose-specific enzyme II, lactose/galactose-specific permease, lacY, LacY permease, PTS 6CB, PTS 8C
KEGG pathways: Galactose metabolism
Protein in Staphylococcus aureus: studied in [Hays 1976, Kowolik 1998, Hengstenberg 1970, Breidt Jr. 1987, Sossna-Wunder 2018]
Names used in Staphylococcus aureus: Enzyme IIlac [Hays 1976]; IICBlac [Kowolik 1998]; lactose transporter [Kowolik 1998]; lactose-specific enzyme II [Kowolik 1998]; enzyme II specific for lactose [Hengstenberg 1970]; lactose specific component of the PEP dependant phosphotransferase system [Hengstenberg 1970]; EIILac [Breidt Jr. 1987]; lacE [Breidt Jr. 1987]; lactose-specific Enzyme I1 [Breidt Jr. 1987]; EIICBLac [Sossna-Wunder 2018]; lactose-specific permease enzyme IICB [Sossna-Wunder 2018]
Protein in Escherichia coli: studied in [Mitchell 1987, Fernandez-Castane 2012, Dills 1982, Hogema 1999, Hariharan 2015]; lacY (P02920) [Jeckelmann 2020]
Names used in Escherichia coli: lactose permease [Mitchell 1987, Fernandez-Castane 2012, Dills 1982, Hariharan 2015, Jeckelmann 2020]; lac-permease [Fernandez-Castane 2012]; lacY [Fernandez-Castane 2012, Hariharan 2015, Jeckelmann 2020]; LacY permease [Hogema 1999]; lactose transporter [Jeckelmann 2020]
Protein in Streptococcus thermophilus: studied in [Gunnewijk 1999]
Names used in Streptococcus thermophilus: IIALacS (regulatory domain) [Gunnewijk 1999]; lactose transport protein [Gunnewijk 1999]
Protein in Streptococcus salivarius: studied in [Lessard 2003]
Names used in Streptococcus salivarius: IIALacS (domain) [Lessard 2003]; LACS [Lessard 2003]; lactose permease [Lessard 2003]
Protein in Lactococcus lactis: studied in [De Vos 1990]
Names used in Lactococcus lactis: EIILac [De Vos 1990]; Enzyme IIlac [De Vos 1990]; lacE [De Vos 1990]
Protein in Lactobacillus gasseri: studied in [Francl 2012]
Names used in Lactobacillus gasseri: lactose/galactose-specific permease [Francl 2012]; PTS 6CB [Francl 2012]; PTS 8C [Francl 2012]
Protein in Staphylococcus aureus S305A: studied in [Sossna-Wunder 2018]
Protein in Staphylococcus aureus 825A: studied in [Kowolik 1998]
Protein in Streptococcus thermophilus ST11: studied in [Gunnewijk 1999]
Protein in Streptococcus salivarius ATCC 25975: studied in [Lessard 2003]
Protein in Staphylococcus aureus S5601: studied in [Breidt Jr. 1987]
Protein in Escherichia coli ML308-225: studied in [Dills 1982]
Protein in Lactobacillus gasseri ATCC 33323: studied in [Francl 2012]

References:
[Hays 1976] Hays, J.; Sussman, M. Studies on the mechanism of phosphorylation and transport of beta-galactosides by the lactose phosphotransferase system of Staphylococcus aureus kinetic investigations using tosyl galactosides as reversible dead-end inhibitors (1976), Biochim. Biophys. Acta, 443, 267-283.
[Kowolik 1998] Kowolik, C.; Hengstenberg, W. The lactose transporter of Staphylococcus aureus - Overexpression, purification and characterization of the histidine-tagged domains IIC and IIB (1998), Eur. J. Biochem., 257, 389-394.
[Hengstenberg 1970] Hengstenberg, W. Solubilization of the membrane bound lactose specific component of the staphylococcal PEP dependant phosphotransferase system (1970), FEBS Lett., 8, 277-280.
[Gunnewijk 1999] Gunnewijk, M.; Postma, P.; Poolman, B. Phosphorylation and functional properties of the IIA domain of the lactose transport protein of Streptococcus thermophilus (1999), J. Bacteriol., 181, 632-641.
[Lessard 2003] Lessard, C.; Cochu, A.; Lemay, J.D.; Roy, D.; Vaillancourt, K.; Frenette, M.; Moineau, S.; Vadeboncoeur, C. Phosphorylation of Streptococcus salivarius lactose permease (LacS) by HPr(His - P) and HPr(Ser-P)(His - P) and effects on growth (2003), J. Bacteriol., 185, 6764-6772.
[Mitchell 1987] Mitchell, W.J.; Saffen, D.W.; Roseman, S. Sugar transport by the bacterial phosphotransferase system. In vivo regulation of lactose transport in Escherichia coli by IIIGlc, a protein of the phosphoenolpyruvate:glycose phosphotransferase system (1987), J. Biol. Chem., 262, 16254-16260.
[Breidt Jr. 1987] Breidt Jr., F.; Hengstenberg, W.; Finkeldei, U.; Stewart, G. Identification of the genes for the lactose-specific components of the phosphotransferase system in the lac operon of Staphylococcus aureus (1987), J. Biol. Chem., 262, 16444-16449.
[De Vos 1990] De Vos, W.; Boerrigter, I.; Van Rooyen, R.; Reiche, B.; Hengstenberg, W. Characterization of the lactose-specific enzymes of the phosphotransferase system in Lactococcus lactis (1990), J. Biol. Chem., 265, 22554-22560.
[Fernandez-Castane 2012] Fernandez-Castane, A.; Vine, C.E.; Caminal, G.; Lopez-Santin, J. Evidencing the role of lactose permease in IPTG uptake by Escherichia coli in fed-batch high cell density cultures (2012), J. Biotechnol., 157, 391-398.
[Dills 1982] Dills, S.S.; Schmidt, M.R.; Saier, M.H. Regulation of lactose transport by the phosphoenolpyruvate-sugar phosphotransferase system in membrane vesicles of Escherichia coli (1982), J. Cell. Biochem., 18, 239-244.
[Francl 2012] Francl, A.L.; Hoeflinger, J.L.; Miller, M.J. Identification of lactose phosphotransferase systems in Lactobacillus gasseri ATCC 33323 required for lactose utilization (2012), Microbiology, 158, 944-952.
[Hogema 1999] Hogema, B.M.; Arents, J.C.; Bader, R.; Postma, P.W. Autoregulation of lactose uptake through the LacY permease by enzyme IIAGlc of the PTS in Escherichia coli K-12 (1999), Mol. Microbiol., 31, 1825-1833.
[Hariharan 2015] Hariharan, P.; Balasubramaniam, D.; Peterkofsky, A.; Kaback, H.R.; Guan, L. Thermodynamic mechanism for inhibition of lactose permease by the phosphotransferase protein IIAGlc (2015), Proc. Natl. Acad. Sci. USA, 112, 2407-2412.
[Sossna-Wunder 2018] Sossna-Wunder, G.; Hengstenberg, W.; Briozzo, P.; Deutscher, J. Photoinactivation of the Staphylococcus aureus lactose-specific EIICB phosphotransferase component with p-azidophenyl-beta-D-galactoside and phosphorylation of the covalently bound substrate (2018), J. Mol. Microbiol. Biotechnol., 28, 147-158 .
[Jeckelmann 2020] Jeckelmann, J.M.; Erni, B. Transporters of glucose and other carbohydrates in bacteria (2020), Pflugers Arch., 472, 1129-1153 .